Compound: 2,8-Dihydroxyadenine
KEGG compound C22500

Properties:
Formula: C5H5N5O2
Exact mass: 167.0443
Mol weight: 167.13

Reactions:
8-Hydroxyadenine + NAD+ + H2O <=> 2,8-Dihydroxyadenine + NADH + H+ (R12988, EC 1.17.1.4)
8-Hydroxyadenine + H2O + Oxygen <=> 2,8-Dihydroxyadenine + Hydrogen peroxide (R12990, EC 1.17.3.2)

Pathways:
Purine metabolism (map00230)

Networks:
Purine salvage pathway (nt06027)

Cross-references:
CAS: 30377-37-8
PubChem: 497619859
